Klrc3 (MGI:MGI:1929720)
GO-CAM causal activity model. Organism: Mus musculus.

Other statements:
- Klrc3 (located in external side of plasma membrane) [direct assay: PMID 14707119]